Pathway figure: CoQ10 biosynthesis pathway
Paper: Coenzyme Q and Mitochondrial Disease. Catarina M. Quinzii, et al. Dev Disabil Res Rev. ;16(2):183-188. PMC3097389, F1
Automatic matches of the figure's words to Homo sapiens gene names (unchecked): PDSS1, PDSS2, COQ2, COQ3, COQ6, COQ5, COQ7
Automatic matches of the figure's words to Mus musculus gene names (unchecked): Pdss1, Pdss2, Coq2, oh, Coq3, Coq6, Coq5, Coq7

Caption: CoQ10 biosynthesis pathway. CoQ10 is composed of a benzoquinone ring and a decaprenyl side chain. ADCK3 (CABC1) is a kinase that modulate CoQ10synthesis, possibly through phosphorylation of COQ3 []. The function of COQ9 is unknown.
